MNXR137257: Glycerophosphoinositol plasma membrane permease

Reaction: glycerophosphatidylcholine [side 1] = glycerophosphatidylcholine [side 2]
Mass and charge balanced. Transport between compartments.
Compounds:
- glycerophosphatidylcholine (MNXM6279; seedM:cpd16806)

The same reaction in each source database:
- ModelSEED rxn12979 (Glycerophosphoinositol plasma membrane permease; GIT1_1; Glycerophosphoinositol permease): glycerophosphatidylcholine [outside] = glycerophosphatidylcholine [inside]
